Trgc1 (MGI:MGI:98625)
Organism: Mus musculus
Type: Gene Ontology causal activity model

Annotated activities:
- Trgc1 acts causally upstream of or within homeostasis of number of cells within a tissue [PMID 15345225]